Curated chemical-gene interactions, Comparative Toxicogenomics Database
Organism: Mus musculus

Interactions in context:
- the compound inhibits the reaction [SLC22A5 gene mutant form affects the transport of and affects the abundance of Pyrilamine] (PMID 19821448)

Compound: carebastine (MeSH C058251)
